Text mining of the figure suggests these Homo sapiens genes: IRF3, IRF7, TBK1, MYD88, ELK1, IRAK1, IRAK4, TAB1, TAB3, TAB2, TRAF6, IL1RAP, GSDMD

Caption: Major signaling pathways regulated by Pellino proteins. Pellino proteins act as intermediate signaling molecules between cytokine, RLR, and TLR in membranes or the cytosol, and transcription factors in the nucleus. Upon IL-1 binding, MyD88 is recruited to the membrane-bound receptor IL-1R1 and IL-1RAP. The IRAK and Pellino proteins are further engaged and promote downstream activation of the IKK (IκB-kinase) complex, which in turn phosphorylates IκB. IκB becomes ubiquitinated and is degraded. This releases the transcription factor NF-κB, which translocates to the nucleus where it activates the expression of pro-inflammatory genes. The pathway can branch to activate MAP kinases essential for activation of the transcription factors AP1 and Elk1. The same signaling cascades can be activated by extracellular TLRs, including TLR2 and TLR4, which may be involved in the recognition of several viral surface proteins. TLR3, TLR7, TLR8, and TLR9, which bind single- and double-stranded RNA and DNA present in endosomes, can activate the same pathways in an MyD88-dependent or -independent manner. The latter requires TRIF and results in interactions between Pellino proteins and the two kinases IKKε and TBK1. Through phosphorylation, this results in the activation of IRFs. The IRFs form homo- and heterodimers that in the nucleus bind to promoter regions of genes encoding type I IFNs. The Pellino•IKKε•TBK1•IRF pathway is also engaged by RLRs such as RIG-I and MDA5, which recognizes viral RNA in the cytosol. These pathways also contribute to activation of the inflammasome. Pellino primes the inflammasome through the ubiquitination of NLRP3 and ASC. IL1B is among the many immune response genes activated by NF-κB. The gene transcript is translated into pro-IL-1β, which is activated through cleavage by caspase-1 in the inflammasome. In a similar manner, GSDMD (gasdermin-D) is cleaved. The N-terminal fragment N-GSDMD oligomerizes and forms membrane pores through which IL-1β is released. These pores can also contribute to pyroptotic cell death. The specific mechanisms engaged during viral infection appear to be cell type- and context-dependent (see text for details). The individual signaling cascades and the involvement of specific Pellino proteins are more comprehensively reviewed elsewhere [,].
Paper: Pellino Proteins in Viral Immunity and Pathogenesis. Liselotte E. Jensen. Viruses. 2023 Jul;15(7):1422. PMC10383966, F1
Pathway figure: Pellino Proteins in Viral Immunity and Pathogenesis
